Type: chemical
Organism: Homo sapiens

Targets:
[this chemical] down-regulates SMO by chemical inhibition. PMID 21041712, PMID 21679342

Regulator: vismodegib
Identifier: CHEBI:66903